Relations of Homo sapiens RPL9P11 in Comparative Toxicogenomics Database, through Pathway Commons

RPL9P11 is affected by N-Nitrosopyrrolidine [PMID 32234424]; O-methyleugenol [PMID 32234424]; benzo[a]pyrene [PMID 32234424].